Fxr2 (MGI:MGI:1346074)
Organism: Mus musculus
Type: Gene Ontology causal activity model

Other statements:
- Fxr2 (located in dendrite) [direct assay: PMID 22022532]
- Fxr2 (located in ribosome) [direct assay: PMID 22022532]